MNXR197603: reaction in the MetaNetX namespace

Reaction: UDP + aloin A + H(+) = UDP-alpha-D-glucose + Aloe emodin anthrone
Mass and charge balanced.
Compounds:
- UDP (MNXM1102128; chebi:58223), C9H11N2O12P2, charge -3, SMILES O=C1C=CN([C@@H]2O[C@H](COP(=O)([O-])OP(=O)([O-])[O-])[C@@H](O)[C@H]2O)C(=O)N1
- aloin A (MNXM1372037; chebi:2991), C21H22O9, charge 0, SMILES O=C1C2=C(O)C=CC=C2[C@H]([C@@H]2O[C@H](CO)[C@@H](O)[C@H](O)[C@H]2O)C2=C1C(O)=CC(CO)=C2
- H(+) (MNXM1; mnx:PROTON), H, charge 1, SMILES [H+]
- UDP-alpha-D-glucose (MNXM1364019; chebi:58885), C15H22N2O17P2, charge -2, SMILES O=C1C=CN([C@@H]2O[C@H](COP(=O)([O-])OP(=O)([O-])O[C@H]3O[C@H](CO)[C@@H](O)[C@H](O)[C@H]3O)[C@@H](O)[C@H]2O)C(=O)N1
- Aloe emodin anthrone (MNXM40887; chebi:80709), C15H12O4, charge 0, SMILES O=C1C2=C(O)C=CC=C2CC2=C1C(O)=CC(CO)=C2
EC numbers: 2.4.1

The same reaction in each source database:
- MetaCyc RXN-10754: 1,8-dihydroxy-3-(hydroxymethyl)-10H-anthracen-9-one + UDP-alpha-D-glucose => aloin A + UDP + H+
